Pathway figure: LSS affects endothelial cell pyroptosis through IKKE/STAT1/NLRP3 signaling pathway
Paper: Low-Shear Stress Promotes Atherosclerosis via Inducing Endothelial Cell Pyroptosis Mediated by IKKε/STAT1/NLRP3 Pathway. Yifei Lv, et al. Inflammation. 2024 Feb 5;47(3). PMC11147929, F6
Possible Homo sapiens genes, matched automatically to the figure's text: LSS, STAT1, GSDMD, IL18, NLRP3, CASP1

Caption: LSS affects endothelial cell pyroptosis through IKKε/STAT1/NLRP3 signaling pathway. Activation of IKKε induced by LSS triggers the nuclear translocation of STAT1 and the subsequent binding of STAT1 to NLRP3 promoter region, promoting the expression of NLRP3 and formation of NLRP3 inflammasomes
